Pathway figure: Follistatin-Like 1 Attenuation Suppresses Intervertebral Disc Degeneration in Mice through Interacting with TNFA and Smad Signaling Pathway
Paper: Follistatin-Like 1 Attenuation Suppresses Intervertebral Disc Degeneration in Mice through Interacting with TNF-α and Smad Signaling Pathway. Shaoyi Wang, et al. Oxid Med Cell Longev. 2021;2021:6640751. PMC8055391, F7
Automatic matches of the figure's words to Homo sapiens gene names (unchecked): TNF, BMP4, FSTL1, SMAD1, TLR4, ADAMTS5, IVD
Automatic matches of the figure's words to Mus musculus gene names (unchecked): Tnf, Bmp4, Fstl1, Smad1, Tlr4, Adamts5, Ivd

Caption: Schematic model of the proposed signaling pathways of the effect of FSTL-1 in IDD.
